LGR4 (leucine-rich repeat containing G protein-coupled receptor 4)
Signalling relations curated in SPIKE. Organism: Homo sapiens.

Member of: Rhodopsin-delta (family)